UxuR2 regulon
Sinorhizobium meliloti 1021, RegPrecise 3

Biological process: Galacturonate utilization
Regulator family: GntR/Others
Regulator locus tag: SMb20441
Regulog: UxuR2 - Rhizobiales
Regulator type: Transcription factor
Size: 6 genes in 1 operons
Method: comparative genomics reconstruction; positions are relative to the first gene's start codon

Regulated operons:
- uxuR2-dctP-dctQ-dctM-idnD2-uxuA. Site: GAATTGGTATGACCACTTG at -55 (score 5.4). Genes: uxuR2 (SMb20441): Predicted transcriptional regulator for glucuronate/galacturonate utilization, GntR family; dctP (SMb20442): TRAP-type transport system, periplasmic component, predicted N-acetylneuraminate-binding protein; dctQ (SMb20443): TRAP-type C4-dicarboxylate transport system, small permease component; dctM (SMb20444): TRAP-type transport system, large permease component, predicted N-acetylneuraminate transporter; idnD2 (SMb20445): zinc-binding dehydrogenase similar to L-idonate 5-dehydrogenase; uxuA (SMb20446): D-Mannonate dehydratase (EC 4.2.1.8).
